FBN3 (Homo sapiens): relations recorded in Comparative Toxicogenomics Database
Gene-to-gene relations here were derived automatically, often by joining two papers through a shared chemical. They need not mean that one gene acts on the other.

FBN3 has its expression controlled by NOG [PMID 27188386].
FBN3 is affected by 2,2',4,4'-Tetrabromodiphenyl ether [PMID 31675489]; 2,4,6-tribromophenol [PMID 31675489]; 2,4-dibromophenyl 2,4,6-tribromophenyl ether [PMID 31675489]; 3,3',5,5'-tetrabromobisphenol A [PMID 31675489]; 4,4'-sulfonyldiphenol [PMID 31601247]; Aflatoxin B2 alpha [PMID 30157460]; Arsenic [PMID 36861143]; acrylamide [PMID 32763439]; aflatoxin B1 [PMID 30157460]; belinostat [PMID 27188386]; benzo[a]pyrene [PMID 30157460]; benzo[e]pyrene [PMID 30157460]; bisphenol A [PMID 31601247, 31675489]; decabromodiphenyl ether [PMID 31675489]; diazinon [PMID 22964155]; dorsomorphin [PMID 27188386]; methapyrilene [PMID 30157460]; methylmercury chloride [PMID 28001369]; phenylmercury acetate [PMID 26272509, 27188386]; valproic acid [PMID 23179753, 25979313, 26272509, 27188386, 28001369]; vorinostat [PMID 27188386].